Text mining of the figure suggests these Homo sapiens genes: GRB2, RALGDS, MTOR, TSC2, TSC1, RHEB, EGF, LPA, RHO, GAB2, INS, FYN, SYK, ARF1, LPP, AVP, CAT

Caption: Phospholipase D signalling KEGG pathway indicating up‐ and down‐regulated differentially expressed genes in livers of male and female MO‐F1 vs. C‐F1 analysed separately.
Paper: Maternal obesity has sex‐dependent effects on insulin, glucose and lipid metabolism and the liver transcriptome in young adult rat offspring. Consuelo Lomas‐Soria, et al. J Physiol. 2018 Oct 1;596(19):4611-4628. PMC6166072, F8
Pathway figure: Phospholipase D signalling KEGG pathway indicating up‐ and down‐regulated differentially expressed genes in livers of male and female MO‐F1 vs
